7,8-dihydroneopterin triphosphate biosynthesis in Methylibium petroleiphilum (strain ATCC BAA-1232 / LMG 22953 / PM1)

Class: Cofactor biosynthesis

Sub-pathway: 7,8-dihydroneopterin triphosphate from GTP
Step 1 of 1: GTP cyclohydrolase FolE2, gene folE2 (Mpe_A2630), UniProt A2SJ45, EC 3.5.4.16
  GTP + H2O = 7,8-dihydroneopterin 3'-triphosphate + formate + H(+) [RHEA:17473]
  Function: Converts GTP to 7,8-dihydroneopterin triphosphate.
  Evidence for the pathway: by sequence model
